ML 7
Cavia porcellus, Comparative Toxicogenomics Database, MeSH C070571

Interactions in context:
- ML 7 inhibits the reaction [sphingosine phosphorylcholine results in increased phosphorylation of MYL9 protein] (PMID 16899767)
- ML 7 inhibits the reaction [Tetradecanoylphorbol Acetate results in increased phosphorylation of NCF1 protein] (PMID 7575484)
